microRNA: hsa-miR-548ba
Species: Homo sapiens
Database: miRTarBase
Content: experimentally tested microRNA to target interactions; genes are those of the organism named

Repressed targets with strong evidence (4):
- LIFR (LIF receptor subunit alpha): Luciferase reporter assay, Microarray, qRT-PCR; PMID 32042028
- NEO1 (neogenin 1): Luciferase reporter assay, Microarray, qRT-PCR; PMID 32042028
- PTEN (phosphatase and tensin homolog): Luciferase reporter assay, Microarray, qRT-PCR; PMID 32042028
- SP110 (SP110 nuclear body protein): Luciferase reporter assay, Microarray, qRT-PCR; PMID 32042028

Weak evidence from HITS-CLIP, PMID 19536157 (2):
- MRO (maestro)
- PCDH17 (protocadherin 17)

Weak evidence from HITS-CLIP, PMID 23313552 (2):
CGAS, PARP2

Weak evidence from HITS-CLIP, PMID 23824327 (1):
- EEF1B2 (eukaryotic translation elongation factor 1 beta 2)

Weak evidence from HITS-CLIP, PMID 27418678 (1):
KPNA4

Weak evidence from PAR-CLIP, PMID 20371350 (6):
ADO SECISBP2L PAWR SPIN4 ACVR2A FTH1

Weak evidence from PAR-CLIP, PMID 21572407 (24):
CDCA4, LCOR, CALM1, CSNK2A1, ZNF138, ARID5B, CRNKL1, ZNF260, ABHD2, PCMTD1, RIMOC1, LAMTOR3, PRUNE2, ARHGAP11A, PMAIP1, NUCKS1, ELOVL5, HOXA3, FHIP2A, IREB2, CBFB, SLC5A3, ENPP5, PCMT1

Weak evidence from PAR-CLIP, PMID 22012620 (5):
MCMBP, ZNF253, SNTB2, CLCN3, ANXA11

Weak evidence from PAR-CLIP, PMID 22100165 (6):
- MRPL3 (mitochondrial ribosomal protein L3)
- HS3ST1 (heparan sulfate-glucosamine 3-sulfotransferase 1)
- PEX2 (peroxisomal biogenesis factor 2)
- PCDH9 (protocadherin 9)
- PURB (purine rich element binding protein B)
- SLC38A1 (solute carrier family 38 member 1)

Weak evidence from PAR-CLIP, PMID 22291592 (1):
ABCB7

Weak evidence from PAR-CLIP, PMID 23446348 (5):
PSMG2, MAP3K21, NDUFA12, TOMM5, PPM1A

Weak evidence from PAR-CLIP, PMID 23592263 (12):
AKIRIN1, BICD2, CAVIN1, CDKN1B, FBXW7, FYTTD1, GID4, KREMEN1, LATS2, NUP155, PLA2G2F, VMA21

Weak evidence from PAR-CLIP, PMID 24398324 (2):
- PLEKHA1 (pleckstrin homology domain containing A1)
- PSMD7 (proteasome 26S subunit, non-ATPase 7)

Weak evidence from PAR-CLIP, PMID 26701625 (1):
- SLC7A5 (solute carrier family 7 member 5)

Weak evidence from PAR-CLIP, PMID 27292025 (2):
- IPO7 (importin 7)
- SPRYD4 (SPRY domain containing 4)
